Possible Homo sapiens genes, matched automatically to the figure's text: MAPK11, MAPK9, MAPK8, MAPK1, MAPK10, MAPK3, MAPK13, ESR1, MAPK14, RAPGEF5, MAPK12

Caption: Proposed pathway for the interaction between ERα and growth factor (GF) signaling pathways and regulation by estradiol (E2) and progesterone (P4). The ERα is activated by classical E2 binding and/or by phosphorylation at serine 118 by activated MAPK. Activated ERα then activates gene transcription and translation of a GF. The GF will bind to its receptor (GFR), and the activated GFR will in turn activate the MAPK pathway, which can result in proliferation and also possible phosphorylation of ERα at serine 118. E2 can up-regulate GFs and GFRs with an increase in downstream MAPK activation and possible ERα-phospho-Ser118 phosphorylation, whereas P4 can decrease or increase ERα, GF, and GFR production, which in turn results in up- or down-regulation of activated MAPK and ERα-phospho-Ser118 expression
Paper: Estrogen receptor alpha (ERα) phospho-serine-118 is highly expressed in human uterine leiomyomas compared to matched myometrium. Tonia L. Hermon, et al. Virchows Arch. ;453(6):557-569. PMC2693272, Fig. 8
Pathway figure: Proposed pathway for the interaction between ERA and growth factor (GF) signaling pathways and regulation by estradiol (E2) and progesterone (P4)
